A KEGG ortholog group

[Pathways]
Two-component system (map02020)

[Functional classification]
KEGG Orthology (KO) > Brite Hierarchies > Protein families: metabolism > Protein kinases
KEGG Orthology (KO) > Brite Hierarchies > Protein families: signaling and cellular processes > Two-component system
Enzymes > 2. Transferases > 2.7  Transferring phosphorus-containing groups > 2.7.13  Protein-histidine kinases > 2.7.13.3  histidine kinase
Protein kinases > Histidine kinases > OmpR family
Two-component system > OmpR family > ChvG-ChvI (acidity sensing)

This ortholog is two-component system, OmpR family, sensor histidine kinase ChvG.
KEGG ortholog K14980
Symbol: chvG
EC: 2.7.13.3

[Cross-references]
COG: COG0642
GO: 0000155

[References]
Yuan ZC et al. Transcriptome profiling and functional analysis of Agrobacterium tumefaciens reveals a general conserved response to acidic conditions (pH 5.5) and a complex acid-mediated signaling involved in Agrobacterium-plant interactions. J Bacteriol 190:494-507 (2008) doi:10.1128/JB.01387-07
Li L et al. A global pH sensor: Agrobacterium sensor protein ChvG regulates acid-inducible genes on its two chromosomes and Ti plasmid. Proc Natl Acad Sci U S A 99:12369-74 (2002) doi:10.1073/pnas.192439499
Chen EJ et al. Identification of direct transcriptional target genes of ExoS/ChvI two-component signaling in Sinorhizobium meliloti. J Bacteriol 191:6833-42 (2009) doi:10.1128/JB.00734-09
